Drug: Regadenoson (USAN)
KEGG drug D05711
Also called: Regadenoson hydrate (JAN); Regadenoson monohydrate; Lexiscan (TN)

[Properties]
Formula: C15H18N8O5. H2O
Exact mass: 408.1506
Mol weight: 408.37

[Efficacy]
Vasodilator (coronary), Adenosine A2a receptor agonist

[Targets]
ADORA2A

[Pathways of the targets]
cAMP signaling pathway (hsa04024)
Neuroactive ligand-receptor interaction (hsa04080)
Vascular smooth muscle contraction (hsa04270)

[Classification]
Anatomical Therapeutic Chemical (ATC) classification > C CARDIOVASCULAR SYSTEM > C01 CARDIAC THERAPY > C01E OTHER CARDIAC PREPARATIONS > C01EB Other cardiac preparations > C01EB21 Regadenoson
Target-based classification of drugs > G Protein-coupled receptors > Rhodopsin family > Adenosine > ADORA2A
New drug approvals in the USA [br08319.html] > New molecular entities and new therapeutic biological products
New drug approvals in Europe [br08329.html] > European public assessment reports (EPAR) authorised medicine
New drug approvals in the USA, Europe and Japan [br08328.html] > Approval dates by FDA, EMA and PMDA

[Comment]
Coronary vasodilator for intravenous use as an adjunct, or pharmacologic stress agent, in radionuclide myocardial perfusion imaging in patients unable to exercise adequately
ATC code: C01EB21
Chemical structure group: DG03262
Product (DG03262): D12568<US> D05711<US>

[Cross-references]
CAS: 875148-45-1
PubChem: 47207372
LigandBox: D05711
